PPI network for the upregulated genes in the AMPK signaling pathway
Data Mining and Validation of AMPK Pathway as a Novel Candidate Role Affecting Intramuscular Fat Content in Pigs. Chaogang Yao, et al. Animals (Basel). 2019 Apr;9(4):137. PMC6523794, F4

PPI network for the upregulated genes in the AMPK signaling pathway. The nodes represent the proteins (genes); the edges represent the interaction of proteins (genes).

Possible Homo sapiens genes, matched automatically to the figure's text: PPP2R1A, LIPE, ADIPOR1, SLC2A4, ADIPOR2, CPT1B, CPT1A, CD36, FOXO3, CAMKK2
